Subunit: ATXN2
Organism: Homo sapiens

Complexes listed under this subunit:
HT_SC_Cluster163: LSM12, ATXN2L, ATXN2 [Compleat]